Organism: Mus musculus

Ligands in cell-cell communication lists:
1. Fn1 (Fibronectin): listed by Cain 2020, ConnectomeDB2025, Ding 2016, NicheNet v1, OmniPath ligrecextra, Skelly 2018; inferred from the human pair; stimulation; PMID 1532572, 17015452, 1694173, 24658351, 18480047, 17158881, 9117344, 27033701
2. Tgfb1 (Transforming growth factor beta-1 proprotein): listed by Cain 2020, ConnectomeDB2025, NicheNet v1, OmniPath ligrecextra, Skelly 2018, Yuzwa 2016; inferred from the human pair; predicted; PMID 10025398, 25383667, 28117447, 31955848, 25617764, 12415008, 31792290, 27033701, 22278742
3. Vtn (Vitronectin): listed by Cain 2020, ConnectomeDB2025, LIANA mouse consensus, NicheNet v1, OmniPath ligrecextra, Skelly 2018; inferred from the human pair; predicted; stimulation; PMID 33526813, 8120056
4. Fbn1 (Fibrillin-1): listed by Cain 2020, ConnectomeDB2025, LIANA mouse consensus, OmniPath ligrecextra, Skelly 2018; inferred from the human pair; PMID 17158881, 32196115
5. Tgfb3 (Transforming growth factor beta-3 proprotein): listed by ConnectomeDB2025, LIANA mouse consensus, NicheNet v1, Yuzwa 2016; inferred from the human pair; predicted; PMID 11821050, 25383667
6. Tnc (Tenascin): listed by CellTalkDB, ConnectomeDB2025, NicheNet v1, OmniPath ligrecextra; inferred from the human pair; stimulation; PMID 26055518, 23958855
7. Dspp (Dentin sialophosphoprotein): listed by CellTalkDB, ConnectomeDB2025; PMID 27430624
8. Adam17 (Disintegrin and metalloproteinase domain-containing protein 17): listed by CellTalkDB; PMID 23888051
9. Q91YU7: listed by OmniPath ligrecextra; PMID 25383667, 31955848, 11821050
10. Sgpp1 (Sphingosine-1-phosphate phosphatase 1): listed by Yuzwa 2016
11. Spp1 (Osteopontin): listed by ConnectomeDB2025; inferred from the human pair; PMID 16005200
12. Thbs1 (Thrombospondin-1): listed by CellTalkDB; PMID 17353357

Receptor: Itgb6
Protein name: Integrin beta-6